microRNA: hsa-miR-1224-5p
Species: Homo sapiens
Database: miRTarBase
Content: experimentally tested microRNA to target interactions; genes are those of the organism named

Repressed targets with strong evidence (1):
- CREB1 (cAMP responsive element binding protein 1): Luciferase reporter assay; PMID 25648114

Weak evidence from CLASH, PMID 23622248 (4):
ABI2 NUP62 TRAPPC1 WASF2

Weak evidence from HITS-CLIP, PMID 19536157 (3):
- ZCCHC14 (zinc finger CCHC-type containing 14)
- ALDH1A3 (aldehyde dehydrogenase 1 family member A3)
- TNS1 (tensin 1)

Weak evidence from HITS-CLIP, PMID 23313552 (1):
ADNP2

Weak evidence from HITS-CLIP, PMID 23824327 (7):
ANKS6, CACNA1B, CLDN1, HMGCS1, NMNAT2, SOCS7, ZNF277

Weak evidence from HITS-CLIP, PMID 27418678 (4):
H4C3, TRMT10C, PLSCR1, ADAM12

Weak evidence from HITS-CLIP, PMID 28735896 (1):
SLIT1

Weak evidence from PAR-CLIP, PMID 20371350 (3):
LMNB1, IGFBP5, SCML2

Weak evidence from PAR-CLIP, PMID 21572407 (3):
- EIF1AX (eukaryotic translation initiation factor 1A X-linked)
- KMT2D (lysine methyltransferase 2D)
- ZBTB10 (zinc finger and BTB domain containing 10)

Weak evidence from PAR-CLIP, PMID 22012620 (3):
- TRIM71 (tripartite motif containing 71)
- FANCA (FA complementation group A)
- EDA2R (ectodysplasin A2 receptor)

Weak evidence from PAR-CLIP, PMID 22100165 (23):
RRP8, PDE3A, TCEANC, FEM1C, EMX1, CSKMT, AIRIM, ZMAT3, TMEM50A, APBB2, PGRMC2, ELP2, SLCO4C1, RASD2, SYNCRIP, ANXA11, CAMK2N1, SH3TC2, KLHL11, IHH, KDM6A, CLIC4, VNN1

Weak evidence from PAR-CLIP, PMID 22291592 (1):
SLC23A1

Weak evidence from PAR-CLIP, PMID 23446348 (2):
- KLHL15 (kelch like family member 15)
- ZNF117 (zinc finger protein 117)

Weak evidence from PAR-CLIP, PMID 23592263 (20):
PEDS1, NOLC1, NDUFA2, ZNF275, LRRC20, DDX3X, OXR1, ACSF2, HLA-DRA, ZNF507, TOR1B, CD207, RAB40C, ZNF426, ZNF317, TXLNA, UBE2V1, PEDS1-UBE2V1, XPOT, HAPSTR1

Weak evidence from PAR-CLIP, PMID 24398324 (2):
- CDC50B (cell division cycle 50 P4-ATPase accessory subunit B)
- ZCCHC3 (zinc finger CCHC-type containing 3)

Weak evidence from PAR-CLIP, PMID 26701625 (8):
- ELF3 (E74 like ETS transcription factor 3)
- ESYT1 (extended synaptotagmin 1)
- HDAC5 (histone deacetylase 5)
- IFFO2 (intermediate filament family orphan 2)
- N4BP1 (NEDD4 binding protein 1)
- PPP1R9B (protein phosphatase 1 regulatory subunit 9B)
- SLC25A22 (solute carrier family 25 member 22)
- ZC3H4 (zinc finger CCCH-type containing 4)

Weak evidence from PAR-CLIP, PMID 27292025 (5):
- STC2 (stanniocalcin 2)
- RPL23A (ribosomal protein L23a)
- ACVRL1 (activin A receptor like type 1)
- GAPVD1 (GTPase activating protein and VPS9 domains 1)
- ANKFY1 (ankyrin repeat and FYVE domain containing 1)
